MNXR194380: reaction in the MetaNetX namespace

Reaction: AH2 + protoaustinoid B = protoaustinoid A + A
Not balanced or not checked.
Compounds:
- AH2 (MNXM1105763; chebi:17499), H4*, charge 0, SMILES [H][*]([H])([H])[H]
- protoaustinoid B (MNXM1119446; chebi:156380), C26H36O5, charge 0, SMILES C=C1[C@@]2(C)C[C@H]3[C@]4(C)CCC(=O)C(C)(C)[C@H]4CC[C@]3(C)[C@]1(C(=O)OC)C(=O)[C@H](C)C2=O
- protoaustinoid A (MNXM1119420; chebi:156350), C26H38O5, charge 0, SMILES C=C1[C@@]2(C)C[C@H]3[C@]4(C)CC[C@@H](O)C(C)(C)[C@H]4CC[C@]3(C)[C@]1(C(=O)OC)C(=O)[C@H](C)C2=O
- A (MNXM35; chebi:13193), H4*, charge 0, SMILES [H][*]([H])([H])[H]

The same reaction in each source database:
- Rhea 65176: protoaustinoid A + A = protoaustinoid B + AH2
